# Lysine regulon

Organism: Lactobacillus helveticus DPC 4571
Source: RegPrecise 3
Regulator type: RNA regulatory element
Size: 9 genes in 2 operons
Method: comparative genomics reconstruction; positions are relative to the first gene's start codon

Regulated operons:
- lysX-lysY. Element: TCAATGCAATAGAGG... at -280 (score 81.3). Genes: lysX (lhv_0123): Predicted lysine ABC transporter, fusion of binding protein and permease protein; lysY (lhv_0122): Predicted lysine ABC transporter, ATPase component.
- lysA-dapD-dapL-dapA-dapB-patA-asd. Element: AAATCGAAGAGGCGC... at -266 (score 103.3). Genes: lysA (lhv_0905): Diaminopimelate decarboxylase (EC 4.1.1.20); dapD (lhv_0906): 2,3,4,5-tetrahydropyridine-2,6-dicarboxylate N-acetyltransferase (EC 2.3.1.89); dapL (lhv_0907): N-acetyl-L,L-diaminopimelate deacetylase (EC 3.5.1.47); dapA (lhv_0908): Dihydrodipicolinate synthase (EC 4.2.1.52); dapB (lhv_0909): Dihydrodipicolinate reductase (EC 1.3.1.26); patA (lhv_0910): N-acetyl-L,L-diaminopimelate aminotransferase (EC 2.6.1.-); asd (lhv_0911): Aspartate-semialdehyde dehydrogenase (EC 1.2.1.11).

Biological process: Lysine biosynthesis
Effector: Lysine
Regulator family: RF00168
Regulog: Lysine - Lactobacillaceae
